Reaction: 10beta-hydroxytaxa-4(20),11-dien-5alpha-yl acetate + NADP(+) + H2O = taxa-4(20),11-dien-5alpha-yl acetate + H(+) + O2 + NADPH
Mass and charge balanced.
Compounds:
- 10beta-hydroxytaxa-4(20),11-dien-5alpha-yl acetate (MNXM1618; chebi:50436), C22H34O3, charge 0, SMILES C=C1[C@@H](OC(C)=O)CC[C@@]2(C)C[C@H](O)C3=C(C)CC[C@@H](C[C@H]12)C3(C)C
- NADP(+) (MNXM5; chebi:58349), C21H25N7O17P3, charge -3, SMILES NC(=O)C1=CC=C[N+]([C@@H]2O[C@H](COP(=O)([O-])OP(=O)([O-])OC[C@H]3O[C@@H](N4C=NC5=C4N=CN=C5N)[C@H](OP(=O)([O-])[O-])[C@@H]3O)[C@@H](O)[C@H]2O)=C1
- H2O (WATER; mnx:WATER), H2O, charge 0, SMILES [H]O[H]
- taxa-4(20),11-dien-5alpha-yl acetate (MNXM1951; chebi:30042), C22H34O2, charge 0, SMILES C=C1[C@@H](OC(C)=O)CC[C@@]2(C)CCC3=C(C)CC[C@@H](C[C@H]12)C3(C)C
- H(+) (MNXM1; mnx:PROTON), H, charge 1, SMILES [H+]
- O2 (MNXM735438; chebi:15379), O2, charge 0, SMILES O=O
- NADPH (MNXM738702; chebi:57783), C21H26N7O17P3, charge -4, SMILES NC(=O)C1=CN([C@@H]2O[C@H](COP(=O)([O-])OP(=O)([O-])OC[C@H]3O[C@@H](N4C=NC5=C4N=CN=C5N)[C@H](OP(=O)([O-])[O-])[C@@H]3O)[C@@H](O)[C@H]2O)C=CC1

The same reaction in each source database:
- ModelSEED: NADPH + O2 + H+ + Taxa-4(20),11(12)-dien-5alpha-yl acetate = H2O + NADP + 5alpha-Acetoxytaxa-4(20),11(12)-dien-10beta-ol

Names: Taxa-4(20),11-dien-5alpha-yl acetate,NADPH:oxygen oxidoreductase (10beta-hydroxylating); (10beta-hydroxylating); 5-alpha-taxadienol-10-beta-hydroxylase; R06309; Taxa-4(20),11-dien-5alpha-yl acetate,NADPH:oxygen oxidoreductase; taxa-4(20),11-dien-5alpha-yl acetate,NADPH:oxygen oxidoreductase (10beta-hydroxylating); taxane 10beta-hydroxylase
EC numbers: 1.14.13.76 (Transferred entry: 1.14.14.105)
Source identifiers: ModelSEED rxn04182
MetaNetX MNXR149489
